MNXR198316: D-altritol:NAD+ 5-oxidoreductase

Reaction: NADH (MNXM10) + D-tagatopyranose (MNXM1364099) + H(+) (MNXM1) = D-altritol (MNXM11270) + NAD(+) (MNXM8)
Mass and charge balanced.
Compounds:
- NADH (MNXM10; chebi:57945), C21H27N7O14P2, charge -2, SMILES NC(=O)C1=CN([C@@H]2O[C@H](COP(=O)([O-])OP(=O)([O-])OC[C@H]3O[C@@H](N4C=NC5=C4N=CN=C5N)[C@H](O)[C@@H]3O)[C@@H](O)[C@H]2O)C=CC1
- D-tagatopyranose (MNXM1364099; chebi:4249), C6H12O6, charge 0, SMILES OCC1(O)OC[C@@H](O)[C@H](O)[C@@H]1O
- H(+) (MNXM1; mnx:PROTON), H, charge 1, SMILES [H+]
- D-altritol (MNXM11270; chebi:134311), C6H14O6, charge 0, SMILES OC[C@@H](O)[C@H](O)[C@H](O)[C@H](O)CO
- NAD(+) (MNXM8; chebi:57540), C21H26N7O14P2, charge -1, SMILES NC(=O)C1=CC=C[N+]([C@@H]2O[C@H](COP(=O)([O-])OP(=O)([O-])OC[C@H]3O[C@@H](N4C=NC5=C4N=CN=C5N)[C@H](O)[C@@H]3O)[C@@H](O)[C@H]2O)=C1
EC numbers: 1.1.1.407 (D-altritol 5-dehydrogenase)

The same reaction in each source database:
- KEGG R11638 (D-altritol:NAD+ 5-oxidoreductase): D-Altritol + NAD+ <=> D-Tagatose + NADH + H+
- ModelSEED rxn44466: NAD + D-Talitol = NADH + H+ + D-Tagatose
